Relations of Homo sapiens GDP-alpha-D-mannose(2-) in HumanCyc, through Pathway Commons
Pathway Commons derived these pairs by rule from the database's reactions. Any PMIDs belong to those reactions, and may not test the pair.

GDP-alpha-D-mannose(2-) is used to produce beta-D-mannosyldiacetylchitobiosyldiphosphodolichol [PMID 10704531, 14709599, 14973778, 14973782]; dolichyl D-mannosyl phosphate.
GDP-alpha-D-mannose(2-) reacts with N,N'-diacetylchitobiosyldiphosphodolichol; beta-D-mannosyldiacetylchitobiosyldiphosphodolichol [PMID 12684507]; dolichyl phosphate.